Causal activity model. Organism: Mus musculus.

1. L-aspartate N-acetyltransferase activity, enabled by Nat8l [PMID 20385109, PMID 34450065]
   L-aspartate(1-) + acetyl-CoA(4-) => hydron + N-acetyl-L-aspartic acid + coenzyme A(4-) + N-acetyl-L-aspartic acid
   occurs in: mitochondrial matrix [PMID 20385109]
   is causally upstream of, positive effect (+) step 2 (Aspa aspartoacylase activity)

2. aspartoacylase activity, enabled by Aspa [PMID 10837925]
   water + N-acetyl-L-aspartic acid => acetic acid + L-aspartate(1-) + L-aspartate(1-)
   occurs in: cytosol [PMID 12706335]
   part of: L-aspartate biosynthetic process [PMID 10837925]

3. asparagine synthase (glutamine-hydrolyzing) activity, enabled by Asns [PMID 35857457]
   water + L-aspartate(1-) + ATP(4-) + L-glutamine zwitterion => L-glutamate(1-) + diphosphate(3-) + adenosine 5'-monophosphate(2-) + L-asparagine zwitterion
   occurs in: cytosol [PMID 37550596]
   part of: L-asparagine biosynthetic process [PMID 34450065, PMID 35857457, PMID 37550596]

4. L-aspartate biosynthetic process
   is causally upstream of, positive effect (+) L-asparagine biosynthetic process

Gene products: Asns, Aspa, Nat8l

Model: Asparagine biosynthetic process 1 (Mouse)